Target: METTL1
Organism: Homo sapiens
Identifier: Q9UBP6
Protein name: tRNA (guanine-N(7)-)-methyltransferase

Regulation collected from pathway and interaction resources:
1. AKT1 (RAC-alpha serine/threonine-protein kinase) inhibits METTL1 [HPRD, InnateDB, PhosphoPoint, PhosphoSite, SIGNOR, Wang, dbPTM, iPTMnet; PMID 15861136, 3627513]
2. RPS6KA1 (Ribosomal protein S6 kinase alpha-1) inhibits METTL1 [HPRD, PhosphoPoint, PhosphoSite, SIGNOR, Wang, iPTMnet; PMID 15861136]
3. RPS6KA3 (Ribosomal protein S6 kinase alpha-3) acts on METTL1 [PhosphoPoint, dbPTM; PMID 15861136]
4. E2F4 (Transcription factor E2F4) regulates transcription of METTL1 [HTRIdb; PMID 17531812]
5. MYC (Myc proto-oncogene protein) induces transcription of METTL1 [DoRothEA-A, ENCODE-proximal, HTRI, HTRIdb, RegNetwork, TFactS, TRED, DoRothEA confidence A; PMID 12747840]
6. Phosphorylation at Ser27 by RPS6KA3 [HPRD, PhosphoSite, SIGNOR, dbPTM; PMID 15861136, 3627513]; AKT1 [HPRD, PhosphoSite, SIGNOR, dbPTM; PMID 15861136, 3627513]; RPS6KA1 [HPRD, KEA, PhosphoSite, SIGNOR; PMID 15861136]
7. Binding partners, no direction known: WDR4 [BioGRID, HINT, HPRD, HuRI, InnateDB, IntAct, SPIKE; PMID 36599982, 36599985, 15861136, 26751069, 33961781, 37369656, 16189514, 25416956, 31515488, 32296183]

Intercellular roles and location: intracellular